L-Tryptophan + L-Phenylalanine <=> Cyclo(L-Trp-L-Phe)
KEGG reaction R12413

Equation:
L-Tryptophan + L-Phenylalanine <=> Cyclo(L-Trp-L-Phe)

Compounds:
  L-Tryptophan (C00078, C11H12N2O2)
  L-Phenylalanine (C00079, C9H11NO2)
  Cyclo(L-Trp-L-Phe) (C22142, C20H19N3O2)

Pathways:
  Biosynthesis of various other secondary metabolites (map00997)
  Metabolic pathways (map01100)
  Biosynthesis of secondary metabolites (map01110)

Modules:
  Ditryptophenaline biosynthesis, tryptophan + phenylalanine => ditryptophenaline (M00891)

Enzymes:
  (EC 6.3.2.-)

Orthologs:
  ditryptophenaline biosynthesis nonribosomal peptide synthase (DTPA, K23646)

Comment:
  unclear reaction
